UDP-galactose:MGDG galactosyltransferase (DGD1, UniProt Q9S7D1)

Organism: Arabidopsis thaliana
Cofactors: Magnesium
EC: 2.4.1.241

Function:
UDP-galactose:MGDG galactosyltransferase is an enzyme localized to the chloroplast outer membrane that catalyzes a reaction in galactolipid biosynthesis whereby a 1,2-diacyl-3-O-(beta-D-galactopyranosyl)-sn-glycerol is converted into an alpha,beta-digalactosyldiacylglycerol. In Arabidopsis thaliana, UDP-galactose:MGDG galactosyltransferase is encoded by two differentially expressed genes (DGD1, DGD2) with DGD1 being the major contributor. It requires a magnesium ion as a cofactor.

Reactions catalysed:
1,2-diacyl-3-O-(β-D-galactopyranosyl)-sn-glycerol + UDP-galactose => α,β-digalactosyldiacylglycerol + Uridine 5'-diphosphate + Hydrogen Ion